Organism: Homo sapiens
Category: Drug Action

Compounds and other labels in the diagram:
Thenyldiamine

Pathway: Thenyldiamine Drug Metabolism Action Pathway (SMP0145284, PW146952)